IGKV1-33
Organism: Homo sapiens

Complexes listed under this subunit:
1. IGKV1-33 x3 [PDB; PDB:3cdc, PDB:1qp1, PDB:3cdf, PDB:3cdy, PDB:4k07, PDB:1b0w, PDB:2q20]